Starch degradation in Arabidopsis thaliana (Mouse-ear cress)

Class: Glycan degradation

Member: Isoamylase 3, chloroplastic, gene ISA3 (At4g09020), UniProt Q9M0S5, EC 3.2.1.68
  Hydrolysis of (1->6)-alpha-D-glucosidic branch linkages in glycogen, amylopectin and their beta-limit dextrins.
  Location: Plastid, chloroplast
  Function: Involved in starch catabolism. ISA3 removes different branches than ISA1-ISA2, namely short chains that prevent amylopectin crystallization. May be the debranching enzyme required to assist beta-amylases for starch degradation in leaves at night.
Member: Pullulanase 1, chloroplastic, gene PU1 (At5g04360), UniProt Q8GTR4, EC 3.2.1.142
  Hydrolysis of (1->6)-alpha-D-glucosidic linkages in alpha- and beta-limit dextrins of amylopectin and glycogen, and in amylopectin and pullulan.
  Location: Plastid, chloroplast stroma
